5'-adenylyl (beta,gamma-methylene)diphosphonate
Sus scrofa, Comparative Toxicogenomics Database, MeSH C005147

Interactions in context:
- 5'-adenylyl (beta,gamma-methylene)diphosphonate affects the reaction [Dantrolene results in decreased activity of RYR1 protein] (PMID 11278295)
- 5'-adenylyl (beta,gamma-methylene)diphosphonate affects the reaction [Ryanodine binds to RYR1 protein] (PMID 11278295)
